MNXR154292: Acyl-CoA: diacylglycerol acyltransferase (18:2(9Z,12Z)/20:5(5Z,8Z,11Z,14Z,17Z)/18:2(9Z,12Z))

Reaction: 1,2-Diacyl-sn-glycerol(18:2(9Z,12Z)/20:5(5Z,8Z,11Z,14Z,17Z)) + (9Z,12Z)-octadecadienoyl-CoA = Triacylglycerol (18:2(9Z,12Z)/20:5(5Z,8Z,11Z,14Z,17Z)/18:2(9Z,12Z)) + CoA
Not balanced or not checked.
Compounds:
- 1,2-Diacyl-sn-glycerol(18:2(9Z,12Z)/20:5(5Z,8Z,11Z,14Z,17Z)) (MNXM1091559; biggM:12dgr182n6205n3)
- (9Z,12Z)-octadecadienoyl-CoA (MNXM735506; chebi:57383), C39H62N7O17P3S, charge -4, SMILES CCCCC/C=C\C/C=C\CCCCCCCC(=O)SCCNC(=O)CCNC(=O)[C@H](O)C(C)(C)COP(=O)([O-])OP(=O)([O-])OC[C@H]1O[C@@H](N2C=NC3=C2N=CN=C3N)[C@H](O)[C@@H]1OP(=O)([O-])[O-]
- Triacylglycerol (18:2(9Z,12Z)/20:5(5Z,8Z,11Z,14Z,17Z)/18:2(9Z,12Z)) (MNXM1094223; biggM:tag182n6205n3182n6)
- CoA (MNXM727276; chebi:57287), C21H32N7O16P3S, charge -4, SMILES CC(C)(COP(=O)([O-])OP(=O)([O-])OC[C@H]1O[C@@H](N2C=NC3=C2N=CN=C3N)[C@H](O)[C@@H]1OP(=O)([O-])[O-])[C@@H](O)C(=O)NCCC(=O)NCCS

The same reaction in each source database:
- BiGG ACOADAGAT_LNA_EPA_LNA_c (Acyl-CoA: diacylglycerol acyltransferase (18:2(9Z,12Z)/20:5(5Z,8Z,11Z,14Z,17Z)/18:2(9Z,12Z))): Coenzyme A + Triacylglycerol (18:2(9Z,12Z)/20:5(5Z,8Z,11Z,14Z,17Z)/18:2(9Z,12Z)) = Linoleic coenzyme A + 1,2-Diacyl-sn-glycerol(18:2(9Z,12Z)/20:5(5Z,8Z,11Z,14Z,17Z))
